Pathway: phospholipid metabolism
Organism: Clostridioides difficile (strain 630) (Peptoclostridium difficile)

Class: Lipid metabolism

Member: Phosphate acyltransferase, gene plsX (CD630_11780), UniProt Q18B41, EC 2.3.1.274
  a fatty acyl-[ACP] + phosphate = an acyl phosphate + holo-[ACP] [RHEA:42292]
  Location: Cytoplasm
  Evidence for the pathway: by sequence model
Member: Glycerol-3-phosphate acyltransferase, gene plsY (CD630_26310), UniProt Q182W4, EC 2.3.1.275
  an acyl phosphate + sn-glycerol 3-phosphate = a 1-acyl-sn-glycero-3-phosphate + phosphate [RHEA:34075]
  Location: Cell membrane; Multi-pass membrane protein
  Function: Catalyzes the transfer of an acyl group from acyl-phosphate (acyl-PO(4)) to glycerol-3-phosphate (G3P) to form lysophosphatidic acid (LPA). This enzyme utilizes acyl-phosphate as fatty acyl donor, but not acyl-CoA or acyl-ACP.
  Evidence for the pathway: by sequence model
